Curated chemical-gene interactions, Comparative Toxicogenomics Database
Organism: Bos taurus

Effects on cell and tissue processes:
- [3-nitrooxypropanol results in decreased methanogenesis] which results in decreased abundance of the compound, in Stomach, Ruminant (PMID 25184838, 26020199)

Compound: Methane (MeSH D008697)
